EC 3.6.4.13: RNA helicase (BRENDA) (part 12 of 13)
Reaction: a nucleoside triphosphate + H2O = a nucleoside diphosphate + phosphate

Cloning (continued):
- gene PA2840, DNA and amino acid sequence dtermiantion and analysis, recombinant expression of wild-type and mutant enzymes in Eescherichia coli strain Tuner (DE3), quantitative reverse transcriptase PCR; Pseudomonas aeruginosa [Intile 2015]
- gene RH7, phylogenetic analysis, promoter:GUS transgenic plants AtRH7 quantitative real-time PCR expression analysis. AtRH7 is fused to the C-terminus of YFP and expressed in opnion cells revealing that AtRH7 localizes mainly to the nucleolus and to a minor degree to the nucleoplasm. The enzyme can complement the Escherichia coli DELTAcsdA mutant, which is deficient in growth at low temperatures; Arabidopsis thaliana [Liu 2016]
- gene SNRNP200; Homo sapiens [Absmeier 2016]
- gene SNRNP200, recombinant expression of His10-tagged TEV-cleavable codon-optimized DNA fragments encoding selected regions of hBrr2 in Escherichia coli strain Rosetta2 (DE3); Homo sapiens [Absmeier 2017]
- gene TaRH1, DNA and amino acid sequence determination and analysis, phylogenetic tree and analysis, quantitative real-time PCR enzyme expression analysis, the gene encoding the enzyme is differentially expressed under both biotic and several abiotic stresses, TaRH1-catalysed unwinding of duplex RNA following recombinant His-tagged TaRH1 expression in Escherichia coli strain BL21(DE3); Triticum aestivum [Zhang 2014]
- NS3-plus and NS3/4a-plus genes expressed in Escherichia coli, composition of NS3-4A expression product using the pet-SUMO vector; Hepacivirus C [Beran 2009]
- NS3-plus and NS3/4a-plus genes expressed in Escherichia coli, generation of NS3-4A expression product, pET15b and pet-SUMO vector; Hepacivirus C [Beran 2008]
- overexpressed as His-tag fusion protein in Escherichia coli; Brugia malayi [Singh 2009]
- overexpression in Escherichia coli; Homo sapiens, Vigna radiata var. radiata [Rodamilans 2007, Li 2001]
- overexpression of the DEADbox mitif II mutant enzyme in N2a cells leading to reduced Let-7a activity; Mus musculus [Nicklas 2015]
- overproduction of full-lenght PH1280p in Escherichia coli cells; Pyrococcus horikoshii [Zhang 2008]
- phylogenetic analysis; Arabidopsis thaliana, Zea mays [Asakura 2012]
- recombinant expression of C-terminally His-tagged and N-terminally calmodulin-binding-protein-tagged wild-type and mutant enzymes in Escherichia coli strain BL21(DE3) Rosetta; Homo sapiens [Fiorini 2015]
- recombinant expression of C-terminally His6-GST-tagged full-length DHX8 (fl-DHX8) and truncated construct containing the complete catalytically active C-terminal helicase core region (DHX8DELTA547) in Spodoptera frugiperda Sf9 cells using the baculovirus expression system; Homo sapiens [Felisberto-Rodrigues 2019]
- recombinant expression of FLAG-tagged DHX34 in HEK-293T cells, co-expression with recombinant UPF1 protein, DHX34 and UPF1 interact directly, but weak interaction with UPF2 and UPF3b; Homo sapiens [Hug 2014]
- recombinant expression of FLAG3-tagged wild-type and mutant enzymes in HEK293T cells; Homo sapiens [Guo 2015]
- recombinant expression of His-tagged enzyme; Homo sapiens [Xie 2018]
- recombinant expression of N-terminally His-tagged wild-type and engineered enzymes in Escherichia coli; Escherichia coli [Moore 2017]
- recombinant expression of N-terminally His6-tagged enzyme in Spodooptera frugiperda Sf9 cells; Homo sapiens [Iwatani-Yoshihara 2017]
- recombinant expression of N-terminally His6-tagged wild-type and mutant enzymes in HEK293e cells; Homo sapiens [Xing 2014]
- recombinant expression of wild-type and mutant isozymes, that are CBP-tagged at the N-terminus and His-tagged at the C-terminus, in Escherichia coli strain BL21(DE3); Homo sapiens [Gowravaram 2018]
- recombinant expression of wild-type and truncated mutant enzymes in Escherichia coli; Neurospora crassa [Conrad 2016]
- recombinant His-tagged enzyme expression in Spodoptera frugiperda Sf9 cells using the baculovirus expression system; Homo sapiens [Erkizan 2015]
- recombinantly expressed as a His-tagged fusion protein; Homo sapiens [Choi 2012]
- X-chromosome-encoded RNA helicase DDX3X; Mus musculus [Szappanos 2018]

Purification:
- gel filtration; Hepacivirus C [Beran 2009]
- gel filtration, recombinant nonstructural protein 3; Hepacivirus C [Belon 2009]
- gel filtration, recombinant protein; Japanese encephalitis virus, Hepacivirus C [Yamashita 2008, Mukovnya 2008]
- gel filtration, recombinant protein, soluble form; West Nile virus [Feito 2008]
- gel filtration, SDS-PAGE; Hepacivirus C [Borowski 2008, Hartjen 2009]
- GSH Sepharose chromatography and Superdex 75 gel filtration; Thermochaetoides thermophila [Tauchert 2016]
- recombinant C-terminally His-tagged and N-terminally calmodulin-binding-protein-tagged wild-type and mutant enzymes from Escherichia coli strain BL21(DE3) Rosetta by nickel and calmodulin affinity chromatography; Homo sapiens [Fiorini 2015]
- recombinant C-terminally His-tagged truncated NS3 NTPase/helicase domain from Escherichia coli by nickel affinity chromatography; Hepacivirus C [Kyono 2003]
- recombinant CBP- and His-tagged wild-type and mutant isozymes from Escherichia coli strain BL21(DE3) by nickel affinity and calmodulin affinity chromatography, followed by dialysis; Homo sapiens [Gowravaram 2018]
- recombinant enzyme; Thermococcus kodakarensis, Hepacivirus C [Shimada 2009, Tani 2010]
- recombinant FLAG-Strep-tagged wild-type and mutant enzymes from Escherichia coli strain Rosetta (DE3) by two steps of affinity chromatography, recombinant His-tagged wild-type and mutant enzymes from Escherichia coli strain Rosetta (DE3) by nickel affinity chromatography; Staphylococcus aureus [Giraud 2015]
- recombinant GST-fusion wild-type and mutant enzymes from Escherichia coli strain C41(DE3) by glutathione affinity chromatography; Brome mosaic virus [Wang 2005]
- recombinant His-tag C-terminal domain of NS3 protein from Escherichia coli by nickel affinity chromatography; Dengue virus [Wang 2009a]
- recombinant His-tagged catalytic domain of the NS3 helicase domain from dengue virus serotype 4 from Escherichia coli strain BL21 by nickel affinity chromatography and gel filtration; Dengue virus [Luo 2008]
- recombinant His-tagged enzyme by nickel affinity chromatography and anion exchange chromatography; Homo sapiens [Xie 2018]
- recombinant His-tagged enzyme from Escherichia coli by ammonium sulfate fractionation, nickel affinity chromatography, and gel filtration; Listeria monocytogenes [Netterling 2012]
- recombinant His-tagged enzyme from Spodoptera frugiperda Sf9 cells by nickel affinity and heparin affinity chromatography; Homo sapiens [Erkizan 2015]
- recombinant His-tagged enzyme N-terminal RecA-like domain 1 from Escherichia coli strain Rosetta2 (DE3) by nickel affinity chromatography, gel filtration, and ultrafiltration; Staphylococcus aureus [Chen 2018]
- recombinant His-tagged TaRH1 from Escherichia coli strain BL21(DE3) by nickel affinity chromatography; Triticum aestivum [Zhang 2014]
- recombinant His-tagged wild-type and mutant RhlB and RNaseE from Escherichia coli strain BL21(DE3) by nickel affinity chromatography and gel filtration; Escherichia coli [Worrall 2008]
- recombinant His-tagged wild-type and truncated mutant enzymes from Escherichia coli strain BL21(pLysS) by nickel affinity chromatography and dialysis; Staphylococcus aureus [Kim 2016]
- recombinant His10-tagged Arg-rich amino acid motif HCV1487-1500, complete domain 2, and domain 2 lacking the flexible loop from Escherichia coli strain BL21(DE3); Hepacivirus C [Hartjen 2009]
- recombinant His10-tagged Brr2 fragments from Escherichia coli strain Rosetta2 (DE3) by nickel affinity chromatography, tag cleavage by TEV protease, and gel filtration; Homo sapiens, Thermochaetoides thermophila [Absmeier 2017]
- recombinant His6-GST-tagged full-length DHX8 and truncated mutant DHX8DELTA547 from Sf9 insect cells by nickel affinity and heparin affinity chromatography, and gel filtration; Homo sapiens [Felisberto-Rodrigues 2019]
- recombinant His6-tagged enzyme from Spodoptera frugiperda Sf9 cells by nickel affinity chromatography, tag cleavage by TEV protease, follwed by dialysis, another step of nickel affinity chromatography, and ultrafiltration of the flow-through; Homo sapiens [Iwatani-Yoshihara 2017]
- recombinant N-terminally His-tagged enzyme from Escherichia coli strain BL21(DE3) by nickel affinity chromatography; Brugia malayi [Singh 2009]
- recombinant N-terminally His-tagged wild-type and engineered enzymes from Escherichia coli by nickel affinity chromatography and gel filtration; Escherichia coli [Moore 2017]
- recombinant N-terminally His6-tagged mutant enzymes from HEK293E cells by nickel affinity chromatography; Homo sapiens [Xing 2014]
- recombinant protein, gel filtration, SDS-PAGE; Dengue virus [Wang 2009a]
- recombinant soluble His6-tagged C-terminal portion of NS3 in Escherichia coli by nickel affinity chromatography and gel filtration; West Nile virus [Feito 2008]
- recombinant wild-type and N-terminally truncated enzyme from Escherichia coli; Dengue virus type 2 [Yon 2005]
- recombinant wild-type and truncated mutant enzymes from Escherichia coli; Neurospora crassa [Conrad 2016]
- truncated and full-length complexes between nonstructural protein 3 (NS3) and nonstructural protein 4A (NS4), NS3-4A complex purifies as two separable proteins, gel filtration, SDS-PAGE; Hepacivirus C [Beran 2008]
- using affinity chromatography; Homo sapiens [Ranji 2011]
- using Ni-NTA chromatography; Coxiella burnetii, Homo sapiens [Hicks 2011, Choi 2012]

Application:
- drug development (enzyme p68 is a drug target in the treatment of cancer, e.g. breast cancer); Homo sapiens [Hashemi 2019]
- drug development (the enzyme is a target for anti-HCV drug development); Hepacivirus C [Kyono 2003]
- drug development (the enzyme is a target for development of specific antiviral inhibitors); Dengue virus [Xu 2005]
- drug development (the multifunctional NS3 protein from Dengue virus is a target for the design of antiviral inhibitors); Dengue virus [Lescar 2008]
- medicine (DDX4 can serve as a useful and highly specific biomarker for the diagnosis of germ cell tumors); Rattus norvegicus, Homo sapiens, Mus musculus [Abdelhaleem 2005]
- medicine (analysis of tumorigenic function of p68 in association with its targeting potential for the treatment of breast cancer); Homo sapiens [Hashemi 2019]
- medicine (mutation within hBrr2p can be linked to autosomal dominant retinitis pigmentosa); Homo sapiens [Hahn 2010]
- pharmacology (conservation of the NTP-binding pocket among viruses of the family Flaviviridae as potential for development of therapeutics); Japanese encephalitis virus [Yamashita 2008]
- pharmacology (peptide inhibitors reproducing the structure of the autoregulatory motif as possibility to develop effective antivirals); Hepacivirus C [Borowski 2008]

Names used:
- 1a NTPase/helicase; Brome mosaic virus [Wang 2005]
- Aquarius; Homo sapiens [De 2015]
- AtHELPS; Arabidopsis thaliana [Xu 2011]
- ATP-dependent helicase; Homo sapiens [Gowravaram 2018]
- ATP-dependent RNA helicase; Pseudomonas aeruginosa, Saccharomyces cerevisiae, Escherichia coli [Intile 2015, Aryanpur 2019, Xu 2017]
- ATP-dependent RNA helicase DDX3X (UniProt); Mus musculus [Szappanos 2018]
- ATP-dependent RNA helicase DDX5; Homo sapiens [Hashemi 2019]
- ATP/dATP-dependent RNA helicase; Brugia malayi [Singh 2009]
- ATPase; Hepacivirus C, Dengue virus [Kyono 2003, Lescar 2008]
- ATPase/helicase; Dengue virus [Lescar 2008, Wang 2009a]
- ATPase/RNA helicase; Brugia malayi [Singh 2009]
- AtRH3; Arabidopsis thaliana [Asakura 2012]
- AtRH7; Arabidopsis thaliana [Liu 2016]
- bel; Drosophila melanogaster [Cusumano 2019]
- BmL3-helicase; Brugia malayi [Singh 2009]
- BMV 1a protein; Brome mosaic virus [Wang 2005]
- BRR2; Saccharomyces cerevisiae, Homo sapiens, Thermochaetoides thermophila [Absmeier 2016, Absmeier 2017, Iwatani-Yoshihara 2017]
- Brr2 RNA helicase; Homo sapiens, Saccharomyces cerevisiae [Absmeier 2016]
- Brr2p; Homo sapiens [Hahn 2010]
- Cbu_0670; Coxiella burnetii [Hicks 2011]
- ChlR1 helicase; Homo sapiens [Guo 2015]
- cold-shock DEAD-box protein A; Escherichia coli [Xu 2017]
- CrhR; Synechocystis sp. [Sireesha 2012, Rowland 2011]
- CsdA; Escherichia coli [Xu 2017]
- CshA; Staphylococcus aureus [Chen 2018, Kim 2016, Giraud 2015]
- CTHT_0005780; Thermochaetoides thermophila [Tauchert 2017]
- CTHT_0009470; Thermochaetoides thermophila [Absmeier 2017]
- DBP2; Homo sapiens [Imamura 1998]
- DbpA; Escherichia coli [Diges 2005, Talavera 2005, Henn 2008, Moore 2017]
- DDX17; Mus musculus, Homo sapiens, Drosophila melanogaster [Abdelhaleem 2005, Giraud 2018]
- DDX19; Homo sapiens [Collins 2009, Leitao 2015]
- DDX19B; Homo sapiens [Leitao 2015]
- DDX21; Homo sapiens [Chen 2014]
- DDX21 RNA helicase; Homo sapiens [Chen 2014]
- DDX25; Rattus norvegicus, Mus musculus, Homo sapiens [Abdelhaleem 2005, Gutti 2008]
- DDX27; Danio rerio [Bennett 2018]
- DDX3; Homo sapiens, Mus musculus [Rodamilans 2007, Choi 2012, Szappanos 2018]
- DDX3X; Homo sapiens, Mus musculus [Abdelhaleem 2005, Szappanos 2018]
- DDX3X (the gene is localized to the X chromosome); Homo sapiens [Abdelhaleem 2005]
- DDX3Y; Homo sapiens [Abdelhaleem 2005]
- DDX3Y (the gene is localized to the Y chromosome); Homo sapiens [Abdelhaleem 2005]
- DDX4; Homo sapiens [Abdelhaleem 2005]
- DDX5; Mus musculus, Homo sapiens [Abdelhaleem 2005, Choi 2012, Kar 2011, Giraud 2018, Hashemi 2019]
- DDX58; Homo sapiens [Leitao 2015]
- DeaD; Pseudomonas aeruginosa, Escherichia coli [Intile 2015, Xu 2017]
- DEAD box helicase; Bacillus subtilis [Theissen 2008]
- DEAD box RNA helicase; Brugia malayi, Bacillus subtilis, Mus musculus, Arabidopsis thaliana, Zea mays, Drosophila melanogaster, Homo sapiens, Staphylococcus aureus [Singh 2009, Theissen 2008, Wang 2009b, Asakura 2012, Giraud 2018, Kim 2016, Szappanos 2018]
- DEAD-box ATP-dependent RNA helicase CshA (UniProt); Staphylococcus aureus [Kim 2016]
- DEAD-box helicase; Saccharomyces cerevisiae [Leitao 2015]
- DEAD-box protein DED1; Saccharomyces cerevisiae [Yang 2005]
- DEAD-box RNA helicase; Thermus thermophilus, Saccharomyces cerevisiae, Entamoeba histolytica, Escherichia coli, Xenopus laevis, Schmidtea polychroa, Homo sapiens, Triticum aestivum, Caenorhabditis elegans, Staphylococcus aureus, Drosophila melanogaster, Danio rerio, Arabidopsis thaliana [Rudolph 2009, Cordin 2004, Lopez-Camarillo 2008, Talavera 2005, Wilson 2010, Solana 2009, Leitao 2015, Zhang 2014, Seo 2015, Chen 2018, Moore 2017, Cusumano 2019, Hashemi 2019, Aryanpur 2019, Bennett 2018, Liu 2016, Giraud 2015, Xu 2017]
- DEAD-box rRNA helicase; Escherichia coli [Henn 2008]
- DEAH box protein 34; Homo sapiens [Hug 2014]
- DEAH-box protein 2; Homo sapiens [Imamura 1998]
- DEAH-box RNA helicase; Homo sapiens, Thermochaetoides thermophila [Imamura 1998, Felisberto-Rodrigues 2019, Tauchert 2017]
- DEAH/RHA RNA helicase; Homo sapiens [Felisberto-Rodrigues 2019]
- DED1; Saccharomyces cerevisiae [Yang 2005, Cordin 2004, Aryanpur 2019]
- DENV NS3H; Dengue virus [Wang 2009a]
- DEx(H/D)RNA helicase; Hepacivirus C [Serebrov 2009]
- DExD/H box RNA helicase; Mus musculus [Szappanos 2018]
- DEXD/H-box RNA helicase; Homo sapiens [Collins 2009]
- dexh helicase; Saccharomyces cerevisiae [Leitao 2015]
- DExH protein RNA helicase A; Homo sapiens [Ranji 2011]
- DExH/D-Box protein RNA helicase A; Homo sapiens [Xie 2018]
- DExH/D-box RNA helicase; Homo sapiens [De 2015]
- DHX34; Homo sapiens [Hug 2014]
- DHX36; Homo sapiens [Booy 2012]
- DHX8; Homo sapiens [Felisberto-Rodrigues 2019]
- DHX9; Homo sapiens, Mus musculus [Schuetz 2010, Xing 2014, Leone 2017]
- Dhx9/RNA helicase A; Human immunodeficiency virus 1 [Bolinger 2010]
- DNA/RNA-dependent ATPase; Pyrococcus horikoshii [Zhang 2008]
- EhDEAD1; Entamoeba histolytica [Lopez-Camarillo 2008]
- EhDEAD1 RNA helicase; Entamoeba histolytica [Lopez-Camarillo 2008]
- eIF4A; Oryctolagus cuniculus [Rogers 2001]
- eIF4A helicase; Oryctolagus cuniculus [Rogers 2001]
- eIF4AIII; Homo sapiens [Noble 2007]
- eukaryotic initiation factor eIF 4A; Oryctolagus cuniculus [Rogers 2001]
- frequency-interacting RNA helicase; Neurospora crassa [Conrad 2016]
- FRH; Neurospora sp., Neurospora crassa [Shi 2010, Conrad 2016]
- FRQ-interacting RNA helicase; Neurospora sp., Neurospora crassa [Shi 2010, Conrad 2016]
- gonadotropin-regulated testicular RNA helicase; Mus musculus [Sato 2010, Tsai-Morris 2010]
- GRTH; Mus musculus [Tsai-Morris 2010]
- GRTH/DDX25; Homo sapiens, Mus musculus [Gutti 2008, Sato 2010]
- HCV NS3 helicase; Hepacivirus C [Tani 2010]

References:
[Kyono 2003] Kyono, K.; Miyashiro, M.; Taguchi, I. Characterization of ATPase activity of a hepatitis C virus NS3 helicase domain, and analysis involving mercuric reagents (2003), J. Biochem., 134, 505-511.
[Yon 2005] Yon, C.; Teramoto, T.; Mueller, N.; Phelan, J.; Ganesh, V.K.; Murthy, K.H.; Padmanabhan, R. Modulation of the nucleoside triphosphatase/RNA helicase and 5'-RNA triphosphatase activities of Dengue virus type 2 nonstructural protein 3 (NS3) by interaction with NS5, the RNA-dependent RNA polymerase (2005), J. Biol. Chem., 280, 27412-27419.
[Xu 2005] Xu, T.; Sampath, A.; Chao, A.; Wen, D.; Nanao, M.; Chene, P.; Vasudevan Subhash, G.; Lescar, J. Structure of the Dengue virus helicase/nucleoside triphosphatase catalytic domain at a resolution of 2.4 A (2005), J. Virol., 79, 10278-10288.
[Wang 2005] Wang, X.; Lee, W.M.; Watanabe, T.; Schwartz, M.; Janda, M.; Ahlquist, P. Brome mosaic virus 1a nucleoside triphosphatase/helicase domain plays crucial roles in recruiting RNA replication templates (2005), J. Virol., 79, 13747-13758.
[Yamashita 2008] Yamashita, T.; Unno, H.; Mori, Y.; Tani, H.; Moriishi, K.; Takamizawa, A.; Agoh, M.; Tsukihara, T.; Matsuura, Y. Crystal structure of the catalytic domain of Japanese encephalitis virus NS3 helicase/nucleoside triphosphatase at a resolution of 1.8 A (2008), Virology, 373, 426-436.
[Rodamilans 2007] Rodamilans, B.; Montoya, G. Expression, purification, crystallization and preliminary X-ray diffraction analysis of the DDX3 RNA helicase domain (2007), Acta Crystallogr. Sect. F, 63, 283-286.
[Rudolph 2009] Rudolph, M.G.; Wittmann, J.G.; Klostermeier, D. Crystallization and preliminary characterization of the Thermus thermophilus RNA helicase Hera C-terminal domain (2009), Acta Crystallogr. Sect. F, 65, 248-252.
[Diges 2005] Diges, C.M.; Uhlenbeck, O.C. Escherichia coli DbpA is a 3' -> 5' RNA helicase (2005), Biochemistry, 31; 44, 7903-7911.
[Yang 2005] Yang, Q.; Jankowsky, E. ATP- and ADP-dependent modulation of RNA unwinding and strand annealing activities by the DEAD-box protein DED1 (2005), Biochemistry, 44, 13591-13601.
[Abdelhaleem 2005] Abdelhaleem, M. RNA helicases: regulators of differentiation (2005), Clin. Biochem., 38, 499-503.
[Cordin 2004] Cordin, O.; Tanner, N.K.; Doere, M.; Linder, P.; Banroques, J. The newly discovered Q motif of DEAD-box RNA helicases regulates RNA-binding and helicase activity (2004), EMBO J., 23, 2478-2487.
[Luo 2008] Luo, D.; Xu, T.; Watson, R.P.; Scherer-Becker, D.; Sampath, A.; Jahnke, W.; Yeong, S.S.; Wang, C.H.; Lim, S.P.; Strongin, A.; Vasudevan, S.G.; Lescar, J. Insights into RNA unwinding and ATP hydrolysis by the flavivirus NS3 protein (2008), EMBO J., 27, 3209-3219.
[Lopez-Camarillo 2008] Lopez-Camarillo, C.; de la Luz Garcํa-Hernandez, M.; Marchat, L.A.; Luna-Arias, J.P.; Hernandez de la Cruz, O.; Mendoza, L.; Orozco, E. Entamoeba histolytica EhDEAD1 is a conserved DEAD-box RNA helicase with ATPase and ATP-dependent RNA unwinding activities (2008), Gene, 15, 19-31.
[Rogers 2001] Rogers, G.W.Jr.; Lima, W.F.; Merrick, W.C. Further characterization of the helicase activity of eIF4A. Substrate specificity (2001), J. Biol. Chem., 276, 12598-12608.
[Gutti 2008] Gutti, R.K.; Tsai-Morris, C.H.; Dufau, M.L. Gonadotropin-regulated testicular helicase (DDX25), an essential regulator of spermatogenesis, prevents testicular germ cell apoptosis (2008), J. Biol. Chem., 283, 17055-17064.
[Serebrov 2009] Serebrov, V.; Beran, R.K.; Pyle, A.M. Establishing a mechanistic basis for the large kinetic steps of the NS3 helicase. (2009), J. Biol. Chem., 284, 2512-2521.
[Talavera 2005] Talavera, M.A.; Matthews, E.E.; Eliason, W.K.; Sagi, I.; Wang, J.; Henn, A.; De La Cruz, E.M. Hydrodynamic characterization of the DEAD-box RNA helicase DbpA (2005), J. Mol. Biol., 355, 697-707.
[Henn 2008] Henn, A.; Cao, W.; Hackney, D.D.; De La Cruz, E.M. The ATPase cycle mechanism of the DEAD-box rRNA helicase, DbpA (2008), J. Mol. Biol., 377, 193-205.
[Belon 2009] Belon, C.A.; Frick, D.N. Fuel specificity of the hepatitis C virus NS3 helicase (2009), J. Mol. Biol., 388, 851-864.
[Imamura 1998] Imamura, O.; Saiki, K.; Tani, T.; Ohshima, Y.; Sugawara, M.; Furuichi. Y. Cloning and characterization of a human DEAH-box RNA helicase, a functional homolog of fission yeast Cdc28/Prp8 (1998), Nucleic Acids Res., 26, 2063-2068.
[Singh 2009] Singh, M.; Srivastava, K.K.; Bhattacharya, S.M. Molecular cloning and characterization of a novel immunoreactive ATPase/RNA helicase in human filarial parasite Brugia malayi (2009), Parasitol. Res., 104, 753-761.
[Li 2001] Li, S.C.; Chung, M.C.; Chen, C.S. Cloning and characterization of a DEAD box RNA helicase from the viable seedlings of aged mung bean (2001), Plant Mol. Biol., 47, 761-770.
[Noble 2007] Noble, C.G.; Song, H. MLN51 stimulates the RNA-helicase activity of eIF4AIII (2007), PLoS One, 21, e303.
[Lescar 2008] Lescar, J.; Luo, D.; Xu, T.; Sampath, A.; Lim, S.P.; Canard, B.; Vasudevan, S.G. Towards the design of antiviral inhibitors against flaviviruses: the case for the multifunctional NS3 protein from Dengue virus as a target (2008), Antiviral Res., 80, 94-101.
[Borowski 2008] Borowski, P.; Heising, M.V.; Miranda, I.B.; Liao, C.L.; Choe, J.; Baier, A. Viral NS3 helicase activity is inhibited by peptides reproducing the Arg-rich conserved motif of the enzyme (motif VI) (2008), Biochem. Pharmacol., 76, 28-38.
[Mukovnya 2008] Mukovnya, A.V.; Tunitskaya, V.L.; Khandazhinskaya, A.L.; Golubeva, N.A.; Zakirova, N.F.; Ivanov, A.V.; Kukhanova, M.K.; Kochetkov, S.N. Hepatitis C virus helicase/NTPase: an efficient expression system and new inhibitors (2008), Biochemistry (Moscow), 73, 660-668.
[Hartjen 2009] Hartjen, P.; Medom, B.K.; Reinholz, M.; Borowski, P.; Baier, A. Regulation of the biochemical function of motif VI of HCV NTPase/helicase by the conserved Phe-loop (2009), Biochimie, 91, 252-260.
[Wang 2009a] Wang, C.C.; Huang, Z.S.; Chiang, P.L.; Chen, C.T.; Wu, H.N. Analysis of the nucleoside triphosphatase, RNA triphosphatase, and unwinding activities of the helicase domain of dengue virus NS3 protein (2009), FEBS Lett., 583, 691-696.
[Beran 2008] Beran, R.K.; Pyle, A.M. Hepatitis C viral NS3-4A protease activity is enhanced by the NS3 helicase (2008), J. Biol. Chem., 283, 29929-29937.
[Worrall 2008] Worrall, J.A.; Howe, F.S.; McKay, A.R.; Robinson, C.V.; Luisi, B.F. Allosteric activation of the ATPase activity of the Escherichia coli RhlB RNA helicase (2008), J. Biol. Chem., 283, 5567-5576.
[Beran 2009] Beran, R.K.; Lindenbach, B.D.; Pyle, A.M. The NS4A protein of hepatitis C virus promotes RNA-coupled ATP hydrolysis by the NS3 helicase (2009), J. Virol., 83, 3268-3275.
[Theissen 2008] Theissen, B.; Karow, A.R.; Koehler, J.; Gubaev, A.; Klostermeier, D. Cooperative binding of ATP and RNA induces a closed conformation in a DEAD box RNA helicase (2008), Proc. Natl. Acad. Sci. USA, 105, 548-553.
[Feito 2008] Feito, M.J.; Gomez-Gutierrez, J.; Ayora, S.; Alonso, J.C.; Peterson, D.; Gavilanes, F. Insights into the oligomerization state-helicase activity relationship of West Nile virus NS3 NTPase/helicase (2008), Virus Res., 135, 166-174.
[Shimada 2009] Shimada, Y.; Fukuda, W.; Akada, Y.; Ishida, M.; Nakayama, J.; Imanaka, T.; Fujiwara, S. Property of cold inducible DEAD-box RNA helicase in hyperthermophilic archaea (2009), Biochem. Biophys. Res. Commun., 389, 622-627.
[Tani 2010] Tani, H.; Fujita, O.; Furuta, A.; Matsuda, Y.; Miyata, R.; Akimitsu, N.; Tanaka, J.; Tsuneda, S.; Sekiguchi, Y.; Noda, N. Real-time monitoring of RNA helicase activity using fluorescence resonance energy transfer in vitro (2010), Biochem. Biophys. Res. Commun., 393, 131-136.
[Hahn 2010] Hahn, D.; Beggs, J.D. Brr2p RNA helicase with a split personality: insights into structure and function (2010), Biochem. Soc. Trans., 38, 1105-1109.
[Sato 2010] Sato, H.; Tsai-Morris, C.H.; Dufau, M.L. Relevance of gonadotropin-regulated testicular RNA helicase (GRTH/DDX25) in the structural integrity of the chromatoid body during spermatogenesis (2010), Biochim. Biophys. Acta, 1803, 534-543.
[Wang 2009b] Wang, H.; Gao, X.; Huang, Y.; Yang, J.; Liu, Z.R. P68 RNA helicase is a nucleocytoplasmic shuttling protein (2009), Cell Res., 19, 1388-1400.
[Wilson 2010] Wilson, J.M.; Martinez-De Luna, R.I.; El Hodiri, H.M.; Smith, R.; King, M.W.; Mescher, A.L.; Neff, A.W.; Belecky-Adams, T.L. RNA helicase Ddx39 is expressed in the developing central nervous system, limb, otic vesicle, branchial arches and facial mesenchyme of Xenopus laevis (2010), Gene Expr. Patterns, 10, 44-52.
[Shi 2010] Shi, M.; Collett, M.; Loros, J.J.; Dunlap, J.C. FRQ-interacting RNA helicase mediates negative and positive feedback in the Neurospora circadian clock (2010), Genetics, 184, 351-361.
[Solana 2009] Solana, J.; Romero, R. SpolvlgA is a DDX3/PL10-related DEAD-box RNA helicase expressed in blastomeres and embryonic cells in planarian embryonic development (2009), Int. J. Biol. Sci., 5, 64-73.
[Collins 2009] Collins, R.; Karlberg, T.; Lehtioe, L.; Schuetz, P.; van den Berg, S.; Dahlgren, L.G.; Hammarstroem, M.; Weigelt, J.; Schueler, H. The DEXD/H-box RNA helicase DDX19 is regulated by an alpha-helical switch (2009), J. Biol. Chem., 284, 10296-10300.
[Tsai-Morris 2010] Tsai-Morris, C.H.; Sheng, Y.; Gutti, R.; Li, J.; Pickel, J.; Dufau, M.L. Gonadotropin-regulated testicular RNA helicase (GRTH/DDX25) gene: cell-specific expression and transcriptional regulation by androgen in transgenic mouse testis (2010), J. Cell. Biochem., 109, 1142-1147.
[Schuetz 2010] Schuetz, P.; Wahlberg, E.; Karlberg, T.; Hammarstroem, M.; Collins, R.; Flores, A.; Schueler, H. Crystal structure of human RNA helicase A (DHX9): structural basis for unselective nucleotide base binding in a DEAD-box variant protein (2010), J. Mol. Biol., 400, 768-782.
[Bolinger 2010] Bolinger, C.; Sharma, A.; Singh, D.; Yu, L.; Boris-Lawrie, K. RNA helicase A modulates translation of HIV-1 and infectivity of progeny virions (2010), Nucleic Acids Res., 38, 1686-1696.
[Sireesha 2012] Sireesha, K.; Radharani, B.; Krishna, P.S.; Sreedhar, N.; Subramanyam, R.; Mohanty, P.; Prakash, J.S. RNA helicase, CrhR is indispensable for the energy redistribution and the regulation of photosystem stoichiometry at low temperature in Synechocystis sp. PCC6803 (2012), Biochim. Biophys. Acta, 1817, 1525-1536.
[Xu 2011] Xu, R.R.; Qi, S.D.; Lu, L.T.; Chen, C.T.; Wu, C.A.; Zheng, C.C. A DExD/H box RNA helicase is important for K+ deprivation responses and tolerance in Arabidopsis thaliana (2011), FEBS J., 278, 2296-2306.
[Hicks 2011] Hicks, L.D.; Warrier, I.; Raghavan, R.; Minnick, M.F. Ribozyme stability, exon skipping, and a potential role for RNA helicase in group I intron splicing by Coxiella burnetii (2011), J. Bacteriol., 193, 5292-5299.
[Ranji 2011] Ranji, A.; Shkriabai, N.; Kvaratskhelia, M.; Musier-Forsyth, K.; Boris-Lawrie, K. Features of double-stranded RNA-binding domains of RNA helicase A are necessary for selective recognition and translation of complex mRNAs (2011), J. Biol. Chem., 286, 5328-5337.
[Choi 2012] Choi, Y.J.; Lee, S.G. The DEAD-box RNA helicase DDX3 interacts with DDX5, co-localizes with it in the cytoplasm during the G2/M phase of the cycle, and affects its shuttling during mRNP export (2012), J. Cell. Biochem., 113, 985-996.
[Rowland 2011] Rowland, J.G.; Simon, W.J.; Prakash, J.S.; Slabas, A.R. Proteomics reveals a role for the RNA helicase crhR in the modulation of multiple metabolic pathways during cold acclimation of Synechocystis sp. PCC6803 (2011), J. Proteome Res., 10, 3674-3689.
[Kar 2011] Kar, A.; Fushimi, K.; Zhou, X.; Ray, P.; Shi, C.; Chen, X.; Liu, Z.; Chen, S.; Wu, J.Y. RNA helicase p68 (DDX5) regulates tau exon 10 splicing by modulating a stem-loop structure at the 5 splice site (2011), Mol. Cell. Biol., 31, 1812-1821.
[Booy 2012] Booy, E.P.; Meier, M.; Okun, N.; Novakowski, S.K.; Xiong, S.; Stetefeld, J.; McKenna, S.A. The RNA helicase RHAU (DHX36) unwinds a G4-quadruplex in human telomerase RNA and promotes the formation of the P1 helix template boundary (2012), Nucleic Acids Res., 40, 4110-4124.
[Xing 2014] Xing, L.; Niu, M.; Zhao, X.; Kleiman, L. Different activities of the conserved lysine residues in the double-stranded RNA binding domains of RNA helicase A in vitro and in the cell (2014), Biochim. Biophys. Acta, 1840, 2234-2243.
[Chen 2014] Chen, G.; Liu, C.H.; Zhou, L.; Krug, R.M. Cellular DDX21 RNA helicase inhibits influenza A virus replication but is counteracted by the viral NS1 protein (2014), Cell Host Microbe, 15, 484-493.
[Hug 2014] Hug, N.; Caceres, J.F. The RNA helicase DHX34 activates NMD by promoting a transition from the surveillance to the decay-inducing complex (2014), Cell Rep., 8, 1845-1856.
[Leitao 2015] Leitao, A.L.; Costa, M.C.; Enguita, F.J. Unzippers, resolvers and sensors: a structural and functional biochemistry tale of RNA helicases (2015), Int. J. Mol. Sci., 16, 2269-2293.
[Netterling 2012] Netterling, S.; Vaitkevicius, K.; Nord, S.; Johansson, J. A Listeria monocytogenes RNA helicase essential for growth and ribosomal maturation at low temperatures uses its C terminus for appropriate interaction with the ribosome (2012), J. Bacteriol., 194, 4377-4385.
[Guo 2015] Guo, M.; Hundseth, K.; Ding, H.; Vidhyasagar, V.; Inoue, A.; Nguyen, C.H.; Zain, R.; Lee, J.S.; Wu, Y. A distinct triplex DNA unwinding activity of ChlR1 helicase (2015), J. Biol. Chem., 290, 5174-5189.
[Fiorini 2015] Fiorini, F.; Bagchi, D.; Le Hir, H.; Croquette, V. Human Upf1 is a highly processive RNA helicase and translocase with RNP remodelling activities (2015), Nat. Commun., 6, 7581.
[Erkizan 2015] Erkizan, H.V.; Schneider, J.A.; Sajwan, K.; Graham, G.T.; Griffin, B.; Chasovskikh, S.; Youbi, S.E.; Kallarakal, A.; Chruszcz, M.; Padmanabhan, R.; Casey, J.L.; Ueren, A.; Toretsky, J.A. RNA helicase A activity is inhibited by oncogenic transcription factor EWS-FLI1 (2015), Nucleic Acids Res., 43, 1069-1080.
[Nicklas 2015] Nicklas, S.; Okawa, S.; Hillje, A.L.; Gonzalez-Cano, L.; Del Sol, A.; Schwamborn, J.C. The RNA helicase DDX6 regulates cell-fate specification in neural stem cells via miRNAs (2015), Nucleic Acids Res., 43, 2638-2654.
[Zhang 2014] Zhang, X.; Zhao, X.; Feng, C.; Liu, N.; Feng, H.; Wang, X.; Mu, X.; Huang, L.; Kang, Z. The cloning and characterization of a DEAD-Box RNA helicase from stress-responsive wheat (2014), Physiol. Mol. Plant Pathol., 88, 36-42.
[Asakura 2012] Asakura, Y.; Galarneau, E.; Watkins, K.P.; Barkan, A.; van Wijk, K.J. Chloroplast RH3 DEAD box RNA helicases in maize and Arabidopsis function in splicing of specific group II introns and affect chloroplast ribosome biogenesis (2012), Plant Physiol., 159, 961-974.
[Seo 2015] Seo, M.; Seo, K.; Hwang, W.; Koo, H.J.; Hahm, J.H.; Yang, J.S.; Han, S.K.; Hwang, D.; Kim, S.; Jang, S.K.; Lee, Y.; Nam, H.G.; Lee, S.J. RNA helicase HEL-1 promotes longevity by specifically activating DAF-16/FOXO transcription factor signaling in Caenorhabditis elegans (2015), Proc. Natl. Acad. Sci. USA, 112, E4246-E4255.
[Zhang 2008] Zhang, X.; Nakashima, T.; Kakuta, Y.; Yao, M.; Tanaka, I.; Kimura, M. Crystal structure of an archaeal Ski2p-like protein from Pyrococcus horikoshii OT3 (2008), Protein Sci., 17, 136-145 .
[Tauchert 2016] Tauchert, M.J.; Ficner, R. Structural analysis of the spliceosomal RNA helicase Prp28 from the thermophilic eukaryote Chaetomium thermophilum (2016), Acta crystallogr. Sect. F, 72, 409-416 .
[Chen 2018] Chen, X.; Wang, C.; Zhang, X.; Tian, T.; Zang, J. Crystal structures of the N-terminal domain of the Staphylococcus aureus DEAD-box RNA helicase CshA and its complex with AMP (2018), Acta Crystallogr. Sect. F, 74, 704-709 .
[Felisberto-Rodrigues 2019] Felisberto-Rodrigues, C.; Thomas, J.C.; McAndrew, C.; Le Bihan, Y.V.; Burke, R.; Workman, P.; van Montfort, R.L.M. Structural and functional characterisation of human RNA helicase DHX8 provides insights into the mechanism of RNA-stimulated ADP release (2019), Biochem. J., 476, 2521-2543 .
[Xie 2018] Xie, Q.; Liu, J.; Shan, Y.; Wang, S.; Liu, F. Substrate determinants for unwinding activity of the DExH/D-Box protein RNA helicase A (2018), Biochemistry, 57, 6662-6668 .
[Moore 2017] Moore, A.F.; Gentry, R.C.; Koculi, E. DbpA is a region-specific RNA helicase (2017), Biopolymers, 107, e23001 .
[Giraud 2018] Giraud, G.; Terrone, S.; Bourgeois, C.F. Functions of DEAD box RNA helicases DDX5 and DDX17 in chromatin organization and transcriptional regulation (2018), BMB Rep., 51, 613-622 .
[Absmeier 2016] Absmeier, E.; Santos, K.F.; Wahl, M.C. Functions and regulation of the Brr2 RNA helicase during splicing (2016), Cell Cycle, 15, 3362-3377 .
[Absmeier 2017] Absmeier, E.; Becke, C.; Wollenhaupt, J.; Santos, K.F.; Wahl, M.C. Interplay of cis- and trans-regulatory mechanisms in the spliceosomal RNA helicase Brr2 (2017), Cell Cycle, 16, 100-112 .
[Tauchert 2017] Tauchert, M.J.; Fourmann, J.B.; Luehrmann, R.; Ficner, R. Structural insights into the mechanism of the DEAH-box RNA helicase Prp43 (2017), eLife, 6, e21510 .
[Conrad 2016] Conrad, K.S.; Hurley, J.M.; Widom, J.; Ringelberg, C.S.; Loros, J.J.; Dunlap, J.C.; Crane, B.R. Structure of the frequency-interacting RNA helicase a protein interaction hub for the circadian clock (2016), EMBO J., 35, 1707-1719 .
[Leone 2017] Leone, S.; Baer, D.; Slabber, C.F.; Dalcher, D.; Santoro, R. The RNA helicase DHX9 establishes nucleolar heterochromatin, and this activity is required for embryonic stem cell differentiation (2017), EMBO Rep., 18, 1248-1262 .
[Cusumano 2019] Cusumano, P.; Damulewicz, M.; Carbognin, E.; Caccin, L.; Puricella, A.; Specchia, V.; Bozzetti, M.P.; Costa, R.; Mazzotta, G.M. The RNA helicase BELLE is involved in circadian rhythmicity and in transposons regulation in Drosophila melanogaster (2019), Front. Physiol., 10, 133 .
[Kim 2016] Kim, S.; Corvaglia, A.R.; Leo, S.; Cheung, A.; Francois, P. Characterization of RNA helicase CshA and its role in protecting mRNAs and small RNAs of Staphylococcus aureus strain Newman (2016), Infect. Immun., 84, 833-844 .
[Intile 2015] Intile, P.J.; Balzer, G.J.; Wolfgang, M.C.; Yahr, T.L. The RNA helicase DeaD stimulates ExsA translation to promote expression of the Pseudomonas aeruginosa type III secretion system (2015), J. Bacteriol., 197, 2664-2674 .
[Hashemi 2019] Hashemi, V.; Masjedi, A.; Hazhir-Karzar, B.; Tanomand, A.; Shotorbani, S.S.; Hojjat-Farsangi, M.; Ghalamfarsa, G.; Azizi, G.; Anvari, E.; Baradaran, B.; Jadidi-Niaragh, F. The role of DEAD-box RNA helicase p68 (DDX5) in the development and treatment of breast cancer (2019), J. Cell. Physiol., 234, 5478-5487 .
[Iwatani-Yoshihara 2017] Iwatani-Yoshihara, M.; Ito, M.; Klein, M.G.; Yamamoto, T.; Yonemori, K.; Tanaka, T.; Miwa, M.; Morishita, D.; Endo, S.; Tjhen, R.; Qin, L.; Nakanishi, A.; Maezaki, H.; Kawamoto, T. Discovery of allosteric inhibitors targeting the spliceosomal RNA helicase Brr2 (2017), J. Med. Chem., 60, 5759-5771 .
[Aryanpur 2019] Aryanpur, P.P.; Renner, D.M.; Rodela, E.; Mittelmeier, T.M.; Byrd, A.; Bolger, T.A. The DEAD-box RNA helicase Ded1 has a role in the translational response to TORC1 inhibition (2019), Mol. Biol. Cell, 30, 2171-2184 .
[De 2015] De, I.; Bessonov, S.; Hofele, R.; dos Santos, K.; Will, C.L.; Urlaub, H.; Luehrmann, R.; Pena, V. The RNA helicase Aquarius exhibits structural adaptations mediating its recruitment to spliceosomes (2015), Nat. Struct. Mol. Biol., 22, 138-144 .
[Gowravaram 2018] Gowravaram, M.; Bonneau, F.; Kanaan, J.; Maciej, V.D.; Fiorini, F.; Raj, S.; Croquette, V.; Le Hir, H.; Chakrabarti, S. A conserved structural element in the RNA helicase UPF1 regulates its catalytic activity in an isoform-specific manner (2018), Nucleic Acids Res., 46, 2648-2659 .
[Bennett 2018] Bennett, A.H.; ODonohue, M.F.; Gundry, S.R.; Chan, A.T.; Widrick, J.; Draper, I.; Chakraborty, A.; Zhou, Y.; Zon, L.I.; Gleizes, P.E.; Beggs, A.H.; Gupta, V.A. RNA helicase, DDX27 regulates skeletal muscle growth and regeneration by modulation of translational processes (2018), PLoS Genet., 14, e1007226 .
[Liu 2016] Liu, Y.; Tabata, D.; Imai, R. A cold-inducible DEAD-Box RNA helicase from Arabidopsis thaliana regulates plant growth and development under low temperature (2016), PLoS ONE, 11, e0154040 .
[Szappanos 2018] Szappanos, D.; Tschismarov, R.; Perlot, T.; Westermayer, S.; Fischer, K.; Platanitis, E.; Kallinger, F.; Novatchkova, M.; Lassnig, C.; Mueller, M.; Sexl, V.; Bennett, K.L.; Foong-Sobis, M.; Penninger, J.M.; Decker, T. The RNA helicase DDX3X is an essential mediator of innate antimicrobial immunity (2018), PLoS Pathog., 14, e1007397 .
[Giraud 2015] Giraud, C.; Hausmann, S.; Lemeille, S.; Prados, J.; Redder, P.; Linder, P. The C-terminal region of the RNA helicase CshA is required for the interaction with the degradosome and turnover of bulk RNA in the opportunistic pathogen Staphylococcus aureus (2015), RNA Biol., 12, 658-674 .
[Xu 2017] Xu, L.; Wang, L.; Peng, J.; Li, F.; Wu, L.; Zhang, B.; Lv, M.; Zhang, J.; Gong, Q.; Zhang, R.; Zuo, X.; Zhang, Z.; Wu, J.; Tang, Y.; Shi, Y. Insights into the structure of dimeric RNA helicase CsdA and indispensable role of its C-terminal regions (2017), Structure, 25, 1795-1808.e5 .